EC 3.6.1.7: acylphosphatase (BRENDA) (part 4 of 4)
Reaction: an acylphosphate + H2O = a carboxylate + phosphate

Zuccotti, S.; Rosano, C.; Bemporad, F.; Stefani, M.; Bolognesi, M. Preliminary characterization of two different crystal forms of acylphosphatase from the hyperthermophile archaeon Sulfolobus solfataricus (2005), Acta Crystallogr. Sect. F, 61, 144-146.
Organisms: Saccharolobus solfataricus
Crystal structure: resolution to 1.27 and 1.9 A
Cloning: expression in Escherichia coli

Bemporad, F.; Capanni, C.; Calamai, M.; Tutino, M.L.; Stefani, M.; Chiti, F. Studying the folding process of the acylphosphatase from Sulfolobus solfataricus. A comparative analysis with other proteins from the same superfamily (2004), Biochemistry, 43, 9116-9126.
Organisms: Saccharolobus solfataricus
Subunits: study on folding process of enzyme and comparison with other acylphosphatases. An ensemble of partially folded or misfolded species form rapidly on the submillisecond time scale after initiation of folding. Enzyme folds a rate constant of about 5 per s at pH 5.5 and 37°C

Plakoutsi, G.; Taddei, N.; Stefani, M.; Chiti, F. Aggregation of the acylphosphatase from Sulfolobus solfataricus: the folded and partially unfolded states can both be precursors for amyloid formation (2004), J. Biol. Chem., 279, 14111-14119.
Organisms: Saccharolobus solfataricus
Inhibitors (-): trifluoroethanol (in presence of 1525% (v/v) trifluoroethanol, enzyme forms aggregates able to bind specific dyes such as thioflavine T, Congo red, and 1-anilino-8-naphthalenesulfonic acid. The monomeric form adopted by the enzyme prior to aggregation under these conditions retains enzymatic activity, in addition, folding was remarkably faster than unfolding. Electron microscopy reveals the presence of small aggregates generally referred to as amyloid protofibrils)
Subunits: in presence of 1525% (v/v) trifluoroethanol, enzyme forms aggregates able to bind specific dyes such as thioflavine T, Congo red, and 1-anilino-8-naphthalenesulfonic acid. The monomeric form adopted by the enzyme prior to aggregation under these conditions retains enzymatic activity, in addition, folding was remarkably faster than unfolding. Electron microscopy reveals the presence of small aggregates generally referred to as amyloid protofibrils
Application: medicine (protein aggregation is associated with a number of human pathologies including Alzheimers and Creutzfeldt-Jakob diseases and the systemic amyloidoses. In presence of 1525% (v/v) trifluoroethanol, enzyme forms aggregates able to bind specific dyes such as thioflavine T, Congo red, and 1-anilino-8-naphthalenesulfonic acid. The monomeric form adopted by the enzyme prior to aggregation under these conditions retains enzymatic activity, in addition, folding was remarkably faster than unfolding. Electron microscopy reveals the presence of small aggregates generally referred to as amyloid protofibrils)

Bemporad, F.; Vannocci, T.; Varela, L.; Azuaga, A.I.; Chiti, F. A model for the aggregation of the acylphosphatase from Sulfolobus solfataricus in its native-like state (2008), Biochim. Biophys. Acta, 1784, 1986-1996.
Organisms: Saccharolobus solfataricus
Protein: acyP (Q97ZL0)
Variants: D6C (the mutant recovers enzymatic activity following refolding, suggesting reversible unfolding processes); D85C (the mutant recovers enzymatic activity following refolding, suggesting reversible unfolding processes)
Subunits: aggregation process: mechanism, structure and topology, conversion of these initial aggregates into amyloid-like protofibrils is an intra-molecular process in which the AcP molecules undergo conformational modifications, model for the assembly of Sso AcP into amyloid-like aggregates at a molecular level, several models of aggregation are excluded, overview
pH optimum: 5.5 (assay at)
Temperature optimum: 37 °C (assay at)
Names used: ACP

Bemporad, F.; Gsponer, J.; Hopearuoho, H.I.; Plakoutsi, G.; Stati, G.; Stefani, M.; Taddei, N.; Vendruscolo, M.; Chiti, F. Biological function in a non-native partially folded state of a protein (2008), EMBO J., 27, 1525-1535.
Organisms: Saccharolobus solfataricus
Substrates and products: the partially folded ensemble of AcP displays enzymatic activity, but the early enzymatic activity of AcP is not contributed by the unfolded or native states
KM: thermodynamic and kinetic parameters
Variants: A18G (site-directed mutagenesis, thermodynamic and kinetic parameters); A37G (site-directed mutagenesis, thermodynamic and kinetic parameters); A46G (site-directed mutagenesis, the mutant shows reduced activity compared to the wild-type enzyme both in native an partially unfolded states); A46G (site-directed mutagenesis, thermodynamic and kinetic parameters); A58G (site-directed mutagenesis, thermodynamic and kinetic parameters); E59A (site-directed mutagenesis, thermodynamic and kinetic parameters); F29L (site-directed mutagenesis, thermodynamic and kinetic parameters); F88A (site-directed mutagenesis, thermodynamic and kinetic parameters); F98L (site-directed mutagenesis, thermodynamic and kinetic parameters); G52A (site-directed mutagenesis, the mutant shows reduced activity compared to the wild-type enzyme both in native an partially unfolded states, thermodynamic and kinetic parameters); G52A (site-directed mutagenesis, thermodynamic and kinetic parameters); G93A (site-directed mutagenesis, thermodynamic and kinetic parameters); I42V (site-directed mutagenesis, thermodynamic and kinetic parameters); I72V (site-directed mutagenesis, thermodynamic and kinetic parameters); K92A (site-directed mutagenesis, the mutant shows reduced activity compared to the wild-type enzyme both in native an partially unfolded states, thermodynamic and kinetic parameters); K92A (site-directed mutagenesis, thermodynamic and kinetic parameters); L49A (site-directed mutagenesis, thermodynamic and kinetic parameters); L65A (site-directed mutagenesis, the mutant shows reduced activity compared to the wild-type enzyme both in native an partially unfolded states); L65A (site-directed mutagenesis, thermodynamic and kinetic parameters); L68A (site-directed mutagenesis, thermodynamic and kinetic parameters); M16A (site-directed mutagenesis, thermodynamic and kinetic parameters); N48A (site-directed mutagenesis, the mutant shows reduced activity compared to the wild-type enzyme both in native an partially unfolded states, thermodynamic and kinetic parameters); P50A (site-directed mutagenesis, the mutant shows reduced activity compared to the wild-type enzyme both in native an partially unfolded states, thermodynamic and kinetic parameters); P76A (site-directed mutagenesis, thermodynamic and kinetic parameters); P77A (site-directed mutagenesis, thermodynamic and kinetic parameters); R15A (site-directed mutagenesis, thermodynamic and kinetic parameters); R19A (site-directed mutagenesis, thermodynamic and kinetic parameters); R30A (site-directed mutagenesis, the mutant shows reduced activity compared to the wild-type enzyme both in native an partially unfolded states, thermodynamic and kinetic parameters); R71A (site-directed mutagenesis, the mutant shows reduced activity compared to the wild-type enzyme both in native an partially unfolded states, thermodynamic and kinetic parameters); S89A (site-directed mutagenesis, thermodynamic and kinetic parameters); V20A (site-directed mutagenesis, the mutant shows reduced activity compared to the wild-type enzyme both in native an partially unfolded states); V20A (site-directed mutagenesis, thermodynamic and kinetic parameters); V24A (site-directed mutagenesis, the mutant shows reduced activity compared to the wild-type enzyme both in native an partially unfolded states, thermodynamic and kinetic parameters); V27A (site-directed mutagenesis, the mutant shows reduced activity compared to the wild-type enzyme both in native an partially unfolded states, thermodynamic and kinetic parameters); V54A (site-directed mutagenesis, thermodynamic and kinetic parameters); V81A (site-directed mutagenesis, thermodynamic and kinetic parameters); V84A (site-directed mutagenesis, thermodynamic and kinetic parameters); Y61A (site-directed mutagenesis, thermodynamic and kinetic parameters); Y61L (site-directed mutagenesis, thermodynamic and kinetic parameters)
Subunits: The partially folded ensemble of AcP displays enzymatic activity
pH optimum: 5.5 (assay at)
Temperature optimum: 37 °C (assay at)
Names used: ACP

Soldi, G.; Bemporad, F.; Chiti, F. The degree of structural protection at the edge beta-strands determines the pathway of amyloid formation in globular proteins (2008), J. Am. Chem. Soc., 130, 4295-4302.
Organisms: Saccharolobus solfataricus
Protein: acyP (Q97ZL0)
KM: hydrodynamic parameters by dynamic light scattering, kinetics, wild-type and mutant enzymes, overview
Variants: assembly of folded protein molecules into native-like aggregates is prevented by single-point mutations that introduce structural protections within one of the most flexible region of the protein, the peripheral edge beta-strand 4. The resulting mutants do not form native-like aggregates, but can still form thioflavin T-binding and beta-structured oligomers, albeit more slowly than the wild-type protein; V84D (site-directed mutagenesis); V84P (site-directed mutagenesis); Y86E (site-directed mutagenesis)
Subunits: the enzyme has the ability to aggregate via the transient formation of oligomers in which the protein molecules retain native-like conformations, enzyme secondary and three-dimensional structure, topology, and comparison with acylphosphatases from other organisms, overview. beta-Structured oligomer formation proceeds via an alternative mechanism that is independent of the transient formation of native-like aggregates
pH optimum: 5.5 (assay at)
Temperature optimum: 25 °C (assay at)
Names used: ACP

Nishibori, E.; Nakamura, T.; Arimoto, M.; Aoyagi, S.; Ago, H.; Miyano, M.; Ebisuzaki, T.; Sakata, M. Application of maximum-entropy maps in the accurate refinement of a putative acylphosphatase using 1.3 A X-ray diffraction data (2008), Acta Crystallogr. Sect. D, 64, 237-247.
Organisms: Thermus thermophilus, Thermus thermophilus HB8 / ATCC 27634 / DSM 579
Protein: acyP (Q5SKS6) [Thermus thermophilus, Thermus thermophilus HB8 / ATCC 27634 / DSM 579]
Subunits: structure modelling, multiple conformations of the side chains of amino-acid residues [Thermus thermophilus]
Crystal structure: purified recombinant TT0497, 0.0005 ml of 2.9 mg/ml protein in 20 mM Tris-HCl pH 8.0, 0.2 M NaCl is mixed with 0.0005 ml of precipitant solution containing 27.5% w/v PEG 4000 and 0.1 M MES, pH 6.9, X-ray diffraction structure determination and analysis at 1.3 A resolution, structural refinement based on the Fourier method, modelling, overview [Thermus thermophilus]
Cloning: expression of TT0497 in Escherichia coli strain BL21(DE3) [Thermus thermophilus]
Purification: recombinant TT0497 from Escherichia coli strain BL21(DE3) by two steps of ion exchange chromatography, and gel filtration [Thermus thermophilus]
Names used: TT0497 [Thermus thermophilus]

Michalak, P.; Ma, D. The acylphosphatase (Acyp) alleles associate with male hybrid sterility in Drosophila (2008), Gene, 416, 61-65.
Organisms: Drosophila mauritiana, Drosophila simulans
Natural substrates and products: acylphosphatase, a small enzyme that catalyzes the hydrolysis of acylphosphates and participates in ion transport across biological membranes, is involved in genetic incompatibilities leading to male sterility in hybrids between Drosophila simulans and Drosophila mauritiana. There is a strong association between Acyp alleles as genotype and the sterility/fertility pattern as phenotype, as well as between the phenotype, the genotype and its transcriptional activity [Drosophila simulans, Drosophila mauritiana]
Cloning: the Acyp locus, CG16870, encodes acylphosphatase. There is a strong association between Acyp alleles as genotype and the sterility/fertility pattern as phenotype, as well as between the phenotype, the genotype and its transcriptional activity. Allelic expression analysis [Drosophila simulans, Drosophila mauritiana]
Names used: Acyp [Drosophila simulans, Drosophila mauritiana]

Parrini, C.; Bemporad, F.; Baroncelli, A.; Gianni, S.; Travaglini-Allocatelli, C.; Kohn, J.E.; Ramazzotti, M.; Chiti, F.; Taddei, N. The folding process of acylphosphatase from Escherichia coli is remarkably accelerated by the presence of a disulfide bond (2008), J. Mol. Biol., 379, 1107-1118.
Organisms: Escherichia coli
Protein: yccX (P0AB65)
KM: kinetics and thermodynamics of wild-type and mutant enzymes,overview
Variants: C5A/C49A (site-directed mutagenesis, the folding of the mutant lacking the disulfide bond is impaired and conformational stability is decreased compared to the wild-type enzyme, mutEcoAcP folds about 1500fold slower and a partially folded species accumulates int he mutant expressing strain)
Subunits: structure determination and protein folding analysis of wild-type and mutant enzymes by far-UV and near-UV circular dichroism and dynamic light-scattering measurements, the protein folding of AcP is enhanced by disulfide bonds, overview
Renaturation: folding and unfolding kinetics of wild-type and mutant enzymes at 28°C and pH 5.5 as a function of GdnHCl concentration, overview
Names used: ACP

Calamai, M.; Tartaglia, G.G.; Vendruscolo, M.; Chiti, F.; Dobson, C.M. Mutational analysis of the aggregation-prone and disaggregation-prone regions of acylphosphatase (2009), J. Mol. Biol., 387, 965-974.
Organisms: Homo sapiens
Source tissue: skeletal muscle (protofibrils)
Variants: construction of 50 mutants with changes in hydrophobicity, secondary-structure propensity and net charge for mutational analysis of aggregation and disaggregation of amyloid-like protofibrils of human muscle acylphosphatase, overview
Subunits: mutational analysis of aggregation and disaggregation of amyloid-like protofibrils of human muscle acylphosphatase, overview

Motamedi-Shad, N.; Monsellier, E.; Torrassa, S.; Relini, A.; Chiti, F. Kinetic analysis of amyloid formation in the presence of heparan sulfate: faster unfolding and change of pathway (2009), J. Biol. Chem., 284, 29921-29934.
Organisms: Homo sapiens
Source tissue: muscle
Variants: C21S (the mutant avoids complexity arising from the presence of free thiol groups)
Stability: in the presence of 25% (v/v) trifluoroethanol, muscle AcP unfolds rapidly into a denatured state enriched with alpha-helical structure
Renaturation: refolding of muscle AcP in 6 M urea
Names used: ACP

Pagano, K.; Bemporad, F.; Fogolari, F.; Esposito, G.; Viglino, P.; Chiti, F.; Corazza, A. Structural and dynamics characteristics of acylphosphatase from Sulfolobus solfataricus in the monomeric state and in the initial native-like aggregates (2010), J. Biol. Chem., 285, 14689-14700.
Organisms: Saccharolobus solfataricus
Protein: acyP (Q97ZL0)
Stability: Sulfolobus solfataricus acylphosphatase (AcP) does not aggregate in phosphate buffer. AcP remains in a native-like conformation when placed in aggregating conditions (15-25% (v/v) 2,2,2-trifluoroethanol at pH 5.5)
Names used: ACP

Hu, J.; Li, D.; Su, X.D.; Jin, C.; Xia, B. Solution structure and conformational heterogeneity of acylphosphatase from Bacillus subtilis (2010), FEBS Lett., 584, 2852-2856.
Organisms: Bacillus subtilis
Protein: gene yflL
Substrates and products: benzoylphosphate + H2O -> benzoate + phosphate
Function: the disordered active site is converted to an ordered state upon ligand binding. Only one main conformation could bind ligand, and the relative population of these states is modulated by ligand concentration, pH-dependent conformations, overview
Subunits: the structure of BsAcP is sensitive to pH and it has multiple conformations in equilibrium at acidic pH below pH 5.8
pH optimum: 5.3 (substrate benzoylphosphate)
pH range: 4-5.8 (the activity drops sharply below pH 5.3, the enzyme is inactive above pH 5.8 and below pH 4.0. The structure of BsAcP is sensitive to pH and it has multiple conformations in equilibrium at acidic pH below pH 5.8)
Cloning: gene yflL, expression in Escherichia coli
Purification: recombinant enzyme from Escherichia coli by cation exchange chromatography and gel filtration
Names used: ACP

Motamedi-Shad, N.; Garfagnini, T.; Penco, A.; Relini, A.; Fogolari, F.; Corazza, A.; Esposito, G.; Bemporad, F.; Chiti, F. Rapid oligomer formation of human muscle acylphosphatase induced by heparan sulfate (2012), Nat. Struct. Mol. Biol., 19; 547-54, S1-2.
Organisms: Homo sapiens
Source tissue: skeletal muscle
Subunits: rapid oligomer formation of muscle acylphosphatase induced by heparan sulfate, aggregation at pH 5.5, 25°C, monitoring by stopped-flow device coupled to turbidometry detection, modeling, overview. The oligomers show bet-sheet structure
Names used: ACP

de Rosa, M.; Bemporad, F.; Pellegrino, S.; Chiti, F.; Bolognesi, M.; Ricagno, S. Edge strand engineering prevents native-like aggregation in Sulfolobus solfataricus acylphosphatase (2014), FEBS J., 281, 4072-4084.
Organisms: Saccharolobus solfataricus, Saccharolobus solfataricus P2
Protein: acyP (Q97ZL0) [Saccharolobus solfataricus, Saccharolobus solfataricus P2]
Variants: V84D (mutation provides protection against aggregation by the insertion of an edge negative charge) [Saccharolobus solfataricus]; V84P (mutation provides protection against aggregation in edge beta-strand B4) [Saccharolobus solfataricus]; Y86E (mutation provides protection against aggregation by the insertion of an edge negative charge) [Saccharolobus solfataricus]
Crystal structure: sitting drop vapour diffusion, crystal structures of mutant enzymes V84D, Y86E and V84P are determined [Saccharolobus solfataricus]
Names used: SSO0887 (locus name) [Saccharolobus solfataricus]

Fusco, G.; De Simone, A.; Hsu, S.; Bemporad, F.; Vendruscolo, M.; Chiti, F.; Dobson, C. 1H, 13C and 15N resonance assignments of human muscle acylphosphatase (2012), Biomol. NMR Assign., 6, 27-29.
Organisms: Homo sapiens
Natural substrates and products: acylphosphate + H2O -> a carboxylate + phosphate
Source tissue: muscle
Subunits: x * 11000, SDS-PAGE
Molecular weight: 11000 Da (x * 11000, SDS-PAGE)
Cloning: expressed in Escherichia coli BL21-Gold(DE3) cells
Purification: glutathione column chromatography
Names used: ACP

Nath, S.; Banerjee, R.; Sen, U. A novel 8-nm protein cage formed by Vibrio cholerae acylphosphatase (2014), J. Mol. Biol., 426, 36-38.
Organisms: Vibrio cholerae, Vibrio cholerae O395
Protein: acyP (A5F8G9) [Vibrio cholerae, Vibrio cholerae O395]
Substrates and products: acetyl phosphate + H2O -> acetate + phosphate [Vibrio cholerae, Vibrio cholerae O395]
KM: 2.36 mM for acetyl phosphate (mutant enzyme C20R, pH and temperature not specified in the publication) [Vibrio cholerae]; 8.53 mM for acetyl phosphate (wild type enzyme, pH and temperature not specified in the publication) [Vibrio cholerae]
kcat: 0.00000155 s-1 for acetyl phosphate (wild type enzyme, pH and temperature not specified in the publication) [Vibrio cholerae]; 0.043 s-1 for acetyl phosphate (mutant enzyme C20R, pH and temperature not specified in the publication) [Vibrio cholerae]
Variants: C20R (the mutant is nearly 100000 times more efficient in catalysis than the wild type protein) [Vibrio cholerae]
Names used: ACP [Vibrio cholerae]

Lam, S.; Yeung, R.; Yu, T.; Sze, K.; Wong, K. A rigidifying salt-bridge favors the activity of thermophilic enzyme at high temperatures at the expense of low-temperature activity (2011), PLoS Biol., 9, e1001027 .
Organisms: Pyrococcus horikoshii, Pyrococcus horikoshii OT-3
Protein: acyP (P84142) [Pyrococcus horikoshii, Pyrococcus horikoshii OT-3]
Substrates and products: benzoyl phosphate + H2O -> benzoate + phosphate [Pyrococcus horikoshii, Pyrococcus horikoshii OT-3]
kcat: 211 s-1 for benzoyl phosphate (pH 5.3, 25°C, mutant enzyme GG91A) [Pyrococcus horikoshii]; 228 s-1 for benzoyl phosphate (pH 5.3, 25°C, wild-type enzyme) [Pyrococcus horikoshii]; 520 s-1 for benzoyl phosphate (pH 5.3, 45°C, mutant enzyme GG91A) [Pyrococcus horikoshii]; 760 s-1 for benzoyl phosphate (pH 5.3, 45°C, wild-type enzyme) [Pyrococcus horikoshii]
Variants: G91A (at 10°C the mutant enzyme G91A lacking the salt-bridge retains a significantly greater kcat value than the wild-type enzyme) [Pyrococcus horikoshii]
pH optimum: 5.3 (assay at) [Pyrococcus horikoshii]
Temperature optimum: 45 °C (assay at) [Pyrococcus horikoshii]
Temperature range: a rigidifying salt-bridge favors the activity of thermophilic enzyme at high temperatures at the expense of low-temperature activity. The thermophilic acylphosphatase from Pyrococcus horikoshii and its homologous mesophilic acylphosphatase from human is employed as a model to study how local rigidity of an active-site residue affects the enzymatic activity [Pyrococcus horikoshii]
Crystal structure: the structure of G91A mutant enzyme is determined by x-ray crystallography at 2.4 A resolution, and it is superimposable with the structure of wild-type enzyme [Pyrococcus horikoshii]
Names used: PhAcP [Pyrococcus horikoshii]

Elia, F.; Cantini, F.; Chiti, F.; Dobson, C.M.; Bemporad, F. Direct conversion of an enzyme from native-like to amyloid-like aggregates within inclusion bodies (2017), Biophys. J., 112, 2540-2551 .
Organisms: Saccharolobus solfataricus, Saccharolobus solfataricus ATCC 35092, Saccharolobus solfataricus DSM 1617, Saccharolobus solfataricus JCM 11322, Saccharolobus solfataricus P2
Protein: acyP (Q97ZL0) (i.e. Sulfolobus solfataricus) [Saccharolobus solfataricus, Saccharolobus solfataricus ATCC 35092, Saccharolobus solfataricus DSM 1617, Saccharolobus solfataricus JCM 11322, Saccharolobus solfataricus P2]
Function: malfunction (wild-type enzyme Sso AcP is initially expressed as a native, folded protein, which then undergoes aggregation to form inclusion bodies that show small but significant enzymatic activity and are unable to bind ThT, but subsequently become ThT binding and enzymatically inactive. The aggregation of Sso AcP is induced in vitro by the presence of a destabilizing co-solvent, namely 2,2,2-trifluoroethanol, at concentrations as high as 20% v/v) [Saccharolobus solfataricus]; the acylphosphatase from Sulfolobus solfataricus (Sso AcP) is a globular protein able to aggregate in vitro from a native-like conformational ensemble without the need for a transition across the major unfolding energy barrier. This process leads to the formation of assemblies in which the protein retains its native-like structure, which subsequently convert into amyloid-like aggregates. Analysis of the mechanism by which Sso AcP aggregates in vivo to form bacterial inclusion bodies after expression in Escherichia coli, overview. The aggregation behavior of the protein is similar in vivo to that observed in vitro, and, at least for a predominant part of the protein population, the transition from a native to an amyloid-like structure occurs within the aggregate state [Saccharolobus solfataricus]
Variants: L65A (construction of L65A, DELTAN11, and DELTAN11-L65A enzyme mutants, site-directed mutagenesis. L65A is a strongly destabilized protein variant, in which a leucine residue in the hydrophobic core of the protein is substituted by an alanine residue. DELTAN11 Sso AcP is a variant lacking the unstructured N-terminal segment. And a protein variant with the globular unit destabilized by the L65A mutation but lacking the N-terminal segment is DELTAN11-L65A Sso AcP. Comparison of conformational stability of DELTAN11 L65A Sso AcP is assessed by means of equilibrium GndHCl-induced unfolding curves in 50 mM acetate buffer at pH 5.5 and 37°C and compared to those of wild-type Sso AcP, DELTAN11 Sso AcP, and L65A Sso AcP. NMR analysis reveals that the tested variants are folded in cell extracts before aggregation) [Saccharolobus solfataricus]; direct conversion of an enzyme from native-like to amyloid-like aggregates within inclusion bodies. Shortly after the initiation of expression, Sso AcP is incorporated into inclusion bodies as a native-like protein, still exhibiting small but significant enzymatic activity. This overall process of aggregation is enhanced by the presence of the unfolded N-terminal region of the sequence and by destabilization of the globular segment of the protein. At later times, the Sso AcP molecules in the inclusion bodies lose their native-like properties and convert into beta-sheet-rich amyloid-like structures, as indicated by their ability to bind thioflavin T and Congo red [Saccharolobus solfataricus]
Subunits: wild-type enzyme Sso AcP is initially expressed as a native, folded protein, which then undergoes aggregation to form inclusion bodies that show small but significant enzymatic activity and are unable to bind ThT, but subsequently become ThT binding and enzymatically inactive. The aggregation of Sso AcP is induced in vitro by the presence of a destabilizing co-solvent, namely 2,2,2-trifluoroethanol, at concentrations as high as 20% v/v [Saccharolobus solfataricus]
pH optimum: 5.5 (assay at) [Saccharolobus solfataricus]
Temperature optimum: 25 °C (assay at) [Saccharolobus solfataricus]
Cloning: gene acyP, recombinant expression of GST-tagged wild-type and mutant enzymes in Escherichia coli in inclusion bodies. Wild-type enzyme Sso AcP is initially expressed as a native, folded protein, which then undergoes aggregation to form inclusion bodies [Saccharolobus solfataricus]
Names used: ACP [Saccharolobus solfataricus]; Acyp [Saccharolobus solfataricus]; Sso AcP [Saccharolobus solfataricus]

Degl'Innocenti, D.; Ramazzotti, M.; Sarchielli, E.; Monti, D.; Chevanne, M.; Vannelli, G.B.; Barletta, E. Oxadiazon affects the expression and activity of aldehyde dehydrogenase and acylphosphatase in human striatal precursor cells a possible role in neurotoxicity (2019), Toxicology, 411, 110-121 .
Organisms: Homo sapiens
Protein: ACYP2 (P14621)
Natural substrates and products: acetylphosphate + H2O -> acetate + phosphate
Function: evolution (two isoforms of ACYP are characterized, the erythrocyte-type acylphosphatase 1 (ACYP1) and the muscle-type acylphosphatase 2 (ACYP2)); malfunction (upon inhibition of ACYP2 gene by siRNA, exposure to oxadion, that induces the ACYP2 gene, is no more able to exert an inhibitory effect on both neuritogenesis and on GAP43 protein expression stimulated by FGF2 or BDNF. The motility of HSP cells transfected with ACYP2 siRNA is tested by the scratch wound healing assay, exposure to oxadion fails to retard the closure of the wound, and cell-free area is quite completely closed after 24 h as observed in control untransfected cells grown in absence of oxadion. Polymorphisms in ACYP2 gene are associated with oxaliplatin-induced neurotoxicity and with altered telomere length/dysfunction. ACYP2 is a molecular target of neurotoxicity); physiological function (increased levels of ACYP have been revealed in fibroblasts from patients affected by Alzheimer's diseas. ACYP2 is involved in ion transport, cell differentiation, programmed cell death, and cancer)
Expression: up-regulated (oxadiazon, a pre-emergence or early post-emergence herbicide, induces ACYP2 expression in HSP cells)
Localisation: cytosol
Source tissue: corpus striatum; corpus striatum (human primary striatal neuronal precursor cell, HSP. Relative RNA expression level of ACYP in HSP cells is determined by real-time reverse transcription PCR. No expression of isozyme ACYP1); fibroblast (increased levels of ACYP have been revealed in fibroblasts from patients affected by Alzheimer's disease); neuron (primary neuronal precursor cells isolated from human striatal primordium)
Variants: enzyme silencing (99%) by ACYP2 siRNA-transfected HSP cells. Polymorphisms in ACYP2 gene are associated with oxaliplatin-induced neurotoxicity and with altered telomere length/dysfunction
Subunits: x * 11000, SDS-PAGE
pH optimum: 5.3 (assay at)
Temperature optimum: 22 °C (assay at room temperature)
Cloning: gene ACYP2, relative RNA expression level of ACYP in HSP cells is determined by real-time reverse transcription PCR
Names used: ACYP2; muscle-type acylphosphatase 2